# cut1

Organism: Schizosaccharomyces pombe
Source: Gene Ontology annotations (PomBase)

Targets (2):
- rad21 (SPCC338.17c), mitotic cohesin complex non-SMC subunit Rad21: target of endopeptidase activity, author statement, during or as part of mitotic sister chromatid separation, PMID 12390246
- rec8 (SPBC29A10.14), meiotic cohesin complex kleisin subunit Rec8: target of endopeptidase activity, mutant phenotype, during or as part of meiotic chromosome separation, PMID 14532136

Regulator gene: SPCC5E4.04, separase
